Receptor: Lrrc8c
Organism: Mus musculus
Protein name: Volume-regulated anion channel subunit LRRC8C

Ligands in cell-cell communication lists:
Arachidonic acid: listed by MEBOCOST; metabolite channel